Lesiczka2024 - Genome-scale Metabolic Model Midichloria mitochondrii (BioModels MODEL2404170001): Synthesis and degradation of ketone bodies
Organism: Candidatus Midichloria mitochondrii
1 reaction and 2 genes.
The model assigns no subsystems; reactions are grouped by the KEGG pathway of their KEGG reaction, so a group may be only a fragment of its pathway.

1. Acetyl-CoA C-acetyltransferase, EC 2.3.1.9
   2 Acetyl-CoA <=> Acetoacetyl-CoA + CoA  (cytosol)
   Genes: Ir9_Mm_01352 or Ir9_Mm_01353
   Rhea 21036, 21037; KEGG R00238; MetaNetX MNXR95194